RHEA:80047: D-glyceraldehyde + 3-hydroxypyruvate = (3R,4S,5R)-3,4,5,6-tetrahydroxy-2-oxohexanoate

Left side:
- D-glyceraldehyde: CHEBI:17378; formula C3H6O3, charge 0; SMILES O=C[C@H](O)CO
- 3-hydroxypyruvate: CHEBI:17180; formula C3H3O4, charge -1; SMILES O=C([O-])C(=O)CO
Right side:
- (3R,4S,5R)-3,4,5,6-tetrahydroxy-2-oxohexanoate: CHEBI:231434; formula C6H9O7, charge -1; SMILES O=C([O-])C(=O)[C@H](O)[C@@H](O)[C@H](O)CO
Reaction SMILES (left to right): [H]C(=O)[C@H](O)CO.O=C([O-])C(=O)CO>>O=C([O-])C(=O)[C@H](O)[C@@H](O)[C@H](O)CO
Status: approved, chemically balanced.
Comment: Published in: DOI=10.1039/C6GC02652D de Berardinis V., Guerard-Helaine C., Darii E., Bastard K., Helaine V., Mariage A., Petit J.-L., Poupard N., Sanchez-Moreno I., Stam M., Gefflaut T., Salanoubat M., Lemaire M. Expanding the reaction space of aldolases using hydroxypyruvate as a nucleophilic substrate Green Chem. 19:519-526 (2017)

Enzymes curated in Swiss-Prot (6 proteins, 6 organisms):
- Cupriavidus necator (strain ATCC 17699 / DSM 428 / KCTC 22496 / NCIMB 10442 / H16 / Stanier 337) (Ralstonia eutropha): H16_B1180, Hydroxypyruvate/pyruvate aldolase (Q0K203; experimental)
- Deinococcus radiodurans (strain ATCC 13939 / DSM 20539 / JCM 16871 / CCUG 27074 / LMG 4051 / NBRC 15346 / NCIMB 9279 / VKM B-1422 / R1): DR_A0291, Hydroxypyruvate/pyruvate aldolase (Q9RYM1; experimental)
- Escherichia coli (strain ATCC 8739 / DSM 1576 / NBRC 3972 / NCIMB 8545 / WDCM 00012 / Crooks): hpcH, 4-hydroxy-2-oxo-heptane-1,7-dioate aldolase (B1IS70; experimental)
- Escherichia coli (strain K12): rhmA, 2-keto-3-deoxy-L-rhamnonate aldolase (P76469; experimental)
- Paraburkholderia phytofirmans (strain DSM 17436 / LMG 22146 / PsJN) (Burkholderia phytofirmans): Bphyt_5830, Hydroxypyruvate/pyruvate aldolase Bphyt_5830 (B2TGJ0; experimental)
- Pseudomonas aeruginosa: PA50071_1, Hydroxypyruvate/pyruvate aldolase (A0A081HJP9; experimental)
